Organisms with evidence: Halomonas elongata DSM 2581, Escherichia coli str. K-12 substr. MG1655
Source: MetaCyc
The source copy stores no step order; order and directions below are inferred from shared metabolites.

Steps:
1. L-aspartate 4-semialdehyde + NAD+ + H2O => L-aspartate + NADH + 2 H+ (EC 1.2.1.M5)
   enzyme: aspartate-semialdehyde dehydrogenase (non-phosphorylating) [Halomonas elongata DSM 2581], encoded by doeC (HELO_3662)
2. L-aspartate <=> ammonium + fumarate (EC 4.3.1.1)
   enzyme: aspartate ammonia-lyase [Escherichia coli], encoded by aspA (b4139); cofactors: Mg2+; activated by D-aspartate, L-aspartate, 2-methylaspartate; inhibited by S-2,3-dicarboxyaziridine, 2-amino-3-phosphonopropanoate (competitive), p-hydroxymercuribenzoate, diethylpyrocarbonate, O-phospho-D-serine (competitive), (R)-malate (competitive), 5,5'-dithio-bis-2-nitrobenzoate, diphosphate, citrate, EDTA, propan-1-ol; located in cytosol
3. reaction without a stored equation
4. reaction without a stored equation (EC 1.1.1)
5. reaction without a stored equation
6. reaction without a stored equation

Genes (2): doeC, aspA

This is the pathway L-canavanine degradation II

Identifier: PWY-8419
Pathway class: L-canavanine Degradation
Expected taxonomic range: Pseudomonadaceae; Rhizobiaceae
